Benzoic Acid
Ovis aries, Comparative Toxicogenomics Database, MeSH D019817

Benzoic Acid results in decreased activity of protein:
- PTGS1 (PMID 12538810)

Interactions in context:
- Benzoic Acid inhibits the reaction [PTGS1 protein results in increased metabolism of Arachidonic Acid] (PMID 12538810)
